# UBD
Organism: Homo sapiens
Identifier: O15205
Protein name: Ubiquitin D

Regulation collected from pathway and interaction resources:
- TP53 (Cellular tumor antigen p53) inhibits UBD [BioGRID, SPIKE; PMID 21396347, 18431400]
- TGFBR1 (TGF-beta receptor type-1) acts on UBD [HPRD, PhosphoPoint; PMID 15761153]
- TP53 (Cellular tumor antigen p53) represses transcription of UBD [ExTRI, NTNU.Curated; PMID 16501612]
- Binding partners, no direction known: MAD2L1 [HINT, HPRD, Lit-BM-17, SPIKE; PMID 10200259, 25422469, 16495226, 16189514]; NUB1 [HINT, HPRD, Lit-BM-17; PMID 14757770, 16707496, 22434192, 33961781]; UBA6 [HINT, Lit-BM-17; PMID 20975683, 22427669]; UBE2Z [HINT, Lit-BM-17; PMID 20975683, 24528925, 30718280]

Intercellular roles and location: intracellular